Protein: PKD1 (polycystin 1, transient receptor potential channel interacting)
Species: Homo sapiens
Database: PhosphoSitePlus regulatory sites
Protein type: Cell adhesion; Membrane protein, integral; Membrane protein, multi-pass
UniProt: P98161

Modified sites with a known effect (2):
- S4166 phosphorylation: EPLPSRSsRGSKVSP | process: cell differentiation, altered | PMID 17980165
- S4252 phosphorylation: SLQGRRSsRAPAGSS | process: cell differentiation, altered | PMID 17980165
